SEP-384 (cpd48202) in ModelSEED biochemistry

formula C14H22N7O6, charge 1, mass 384.371; SMILES [NH3+]CC(=O)N[C@@H]1[C@@H](O)[C@H](O)[C@@H](Nc2ncnc3[nH]cnc23)O[C@H]1C(O)CO; InChIKey RQPZPBACKIEITH-FTYKUYFLSA-O

MetaCyc CPD-25568

Formed in:
- Glycine + SEP-327 <=> H2O + SEP-384 (rxn60652)
Consumed in:
- 14-methylpentadecanoate + SEP-384 <=> H2O + Septacidin (rxn59882)